Organism: Papaver somniferum (Opium poppy)

Member: Codeine O-demethylase, gene CODM, UniProt D4N502, EC 1.14.11.32, 1.14.11.31
  codeine + 2-oxoglutarate + O2 = morphine + formaldehyde + succinate + CO2 [RHEA:27413] PMID:20228795, PMID:22098111, PMID:23928311, PMID:29779229
  thebaine + 2-oxoglutarate + O2 = oripavine + formaldehyde + succinate + CO2 [RHEA:75955] PMID:20228795, PMID:23928311, PMID:29779229
  (S)-scoulerine + 2-oxoglutarate + O2 = (S)-3-O-demethylscoulerine + formaldehyde + succinate + CO2 [RHEA:75959] PMID:20228795, PMID:23928311, PMID:29779229
  thebaine + 2-oxoglutarate + O2 = neopinone + formaldehyde + succinate + CO2 [RHEA:27477] PMID:20228795
  (S)-reticuline + 2-oxoglutarate + O2 = (S)-6-O-demethylreticuline + formaldehyde + succinate + CO2 [RHEA:76027] PMID:23928311
  (S)-tetrahydropalmatine + S-adenosyl-L-methionine = (S)-cis-N-methyltetrahydropalmatine + S-adenosyl-L-homocysteine [RHEA:76047] PMID:23928311
  Cofactors: L-ascorbate, Fe cation
  Regulation: Moderate substrate inhibition. Not inhibited in vitro by acylcyclohexanediones.
  Function: Non-heme dioxygenase involved in biosynthesis of morphinan-type benzylisoquinoline and opiate alkaloids natural products (PubMed:29779229). Mediates the conversion of codeine to morphine (PubMed:20228795, PubMed:22098111, PubMed:29779229). Also catalyzes, with lower efficiency, the 3-O-demethylation of thebaine to oripavine and of (S)-scoulerine to 3-O-demethylscoulerine (PubMed:20228795, PubMed:29779229). Supports, with a lower turnover, the conversion of codeinone to morphinone, of thebaine to neopinone, and of neopine to neomorphine (PubMed:29779229). Supports dealkylation reactions such as O,O-demethylenation in the metabolism of protopine, benzo[c]phenanthridine, and rhoeadine alkaloids; cleaves a methylenedioxy bridge leaving two hydroxyl groups (PubMed:23928311). Catalyzes the O,O-demethylenation of methylenedioxy bridges on protopine alkaloids such as allocryptopine, cryptopine and protopine (PubMed:23928311). No activity with (S)-reticuline, salutaridine, papaverine, (S)-corytuberine, oripavine, pavine or noscapine (PubMed:20228795).
  Evidence for the pathway: curator inference
Member: NADPH-dependent codeinone reductase 1-1, gene COR1.1, UniProt Q9SQ70, EC 1.1.1.247
  codeine + NADP(+) <=> codeinone + NADPH + H(+) [RHEA:19209] PMID:10417697, PMID:22098111, PMID:29779229
  neopinone + NADPH + H(+) => neopine + NADP(+) [RHEA:75135] PMID:29779229
  morphine + NADP(+) <=> morphinone + NADPH + H(+) [RHEA:14321] PMID:29779229
  neomorphinone + NADPH + H(+) => neomorphine + NADP(+) [RHEA:75971] PMID:29779229
  Location: Cytoplasm, cytosol
  Function: NADPH-dependent reductase involved in biosynthesis of morphinan-type benzylisoquinoline and opiate alkaloids natural products (PubMed:10417697, PubMed:15543134, PubMed:17207254, PubMed:29779229). Reduces codeinone to codeine in the penultimate step in morphine biosynthesis (PubMed:10417697, PubMed:15543134, PubMed:22098111, PubMed:29779229). Can use morphinone, hydrocodone and hydromorphone as substrate during reductive reaction with NADPH as cofactor, and morphine and dihydrocodeine as substrate during oxidative reaction with NADP as cofactor (PubMed:10417697). Converts morphinone to morphine, and neomorphinone to neomorphine (By similarity). Reduces irreversibly neopinone, a spontaneous isomer of codeinone, to neopine; in planta, neopine levels are limited to low levels (PubMed:29779229).
  Evidence for the pathway: experimental (PMID:10417697, PMID:17207254, PMID:29779229)
Member: NADPH-dependent codeinone reductase 1-2, gene COR1.2, UniProt Q9SQ69, EC 1.1.1.247
  codeine + NADP(+) <=> codeinone + NADPH + H(+) [RHEA:19209] PMID:10417697, PMID:22098111, PMID:29779229
  neopinone + NADPH + H(+) => neopine + NADP(+) [RHEA:75135] PMID:29779229
  morphine + NADP(+) <=> morphinone + NADPH + H(+) [RHEA:14321] PMID:29779229
  neomorphinone + NADPH + H(+) => neomorphine + NADP(+) [RHEA:75971] PMID:29779229
  Location: Cytoplasm, cytosol
  Function: NADPH-dependent codeinone reductase involved in biosynthesis of morphinan-type benzylisoquinoline and opiate alkaloids natural products (PubMed:10417697, PubMed:15543134, PubMed:29779229). Reduces codeinone to codeine in the penultimate step in morphine biosynthesis (PubMed:10417697, PubMed:15543134, PubMed:22098111, PubMed:29779229). Can use morphinone, hydrocodone and hydromorphone as substrate during reductive reaction with NADPH as cofactor, and morphine and dihydrocodeine as substrate during oxidative reaction with NADP as cofactor (PubMed:10417697). Converts morphinone to morphine, and neomorphinone to neomorphine (By similarity). Reduces irreversibly neopinone, a spontaneous isomer of codeinone, to neopine; in planta, neopine levels are limited to low levels (PubMed:29779229).
  Evidence for the pathway: experimental (PMID:10417697, PMID:29779229)
Member: NADPH-dependent codeinone reductase 1-3, gene COR1.3, UniProt Q9SQ68, EC 1.1.1.247
  codeine + NADP(+) <=> codeinone + NADPH + H(+) [RHEA:19209] PMID:10417697, PMID:22098111, PMID:29779229
  neopinone + NADPH + H(+) => neopine + NADP(+) [RHEA:75135] PMID:29779229
  morphine + NADP(+) <=> morphinone + NADPH + H(+) [RHEA:14321] PMID:10417697, PMID:29779229
  neomorphinone + NADPH + H(+) => neomorphine + NADP(+) [RHEA:75971] PMID:29779229
  Location: Cytoplasm, cytosol
  Function: NADPH-dependent codeinone reductase involved in biosynthesis of morphinan-type benzylisoquinoline and opiate alkaloids natural products (PubMed:10417697, PubMed:15543134, PubMed:29779229). Reduces codeinone to codeine in the penultimate step in morphine biosynthesis (PubMed:10417697, PubMed:15543134, PubMed:22098111). Can use morphinone, hydrocodone and hydromorphone as substrate during reductive reaction with NADPH as cofactor, and morphine and dihydrocodeine as substrate during oxidative reaction with NADP as cofactor (PubMed:10417697). Converts morphinone to morphine, and neomorphinone to neomorphine (PubMed:29779229). Reduces irreversibly neopinone, a spontaneous isomer of codeinone, to neopine; in planta, neopine levels are limited to low levels (PubMed:29779229).
  Evidence for the pathway: experimental (PMID:10417697, PMID:29779229)
Member: NADPH-dependent codeinone reductase 1-4, gene COR1.4, UniProt Q9SQ67, EC 1.1.1.247
  codeine + NADP(+) <=> codeinone + NADPH + H(+) [RHEA:19209] PMID:10417697, PMID:22098111, PMID:29779229
  neopinone + NADPH + H(+) => neopine + NADP(+) [RHEA:75135] PMID:29779229
  morphine + NADP(+) <=> morphinone + NADPH + H(+) [RHEA:14321] PMID:29779229
  neomorphinone + NADPH + H(+) => neomorphine + NADP(+) [RHEA:75971] PMID:29779229
  Location: Cytoplasm, cytosol
  Function: NADPH-dependent codeinone reductase involved in biosynthesis of morphinan-type benzylisoquinoline and opiate alkaloids natural products (PubMed:10417697, PubMed:15543134, PubMed:29779229). Reduces codeinone to codeine in the penultimate step in morphine biosynthesis (PubMed:10417697, PubMed:15543134, PubMed:22098111, PubMed:29779229). Can use morphinone, hydrocodone and hydromorphone as substrate during reductive reaction with NADPH as cofactor, and morphine and dihydrocodeine as substrate during oxidative reaction with NADP as cofactor (PubMed:10417697). Converts morphinone to morphine, and neomorphinone to neomorphine (By similarity). Reduces irreversibly neopinone, a spontaneous isomer of codeinone, to neopine; in planta, neopine levels are limited to low levels (PubMed:29779229).
  Evidence for the pathway: experimental (PMID:10417697, PMID:29779229)
Member: NADPH-dependent codeinone reductase 1-5, gene COR1.5, UniProt B9VRJ2, EC 1.1.1.247
  codeine + NADP(+) <=> codeinone + NADPH + H(+) [RHEA:19209] PMID:22098111, PMID:29779229
  neopinone + NADPH + H(+) => neopine + NADP(+) [RHEA:75135] PMID:29779229
  morphine + NADP(+) <=> morphinone + NADPH + H(+) [RHEA:14321] PMID:29779229
  neomorphinone + NADPH + H(+) => neomorphine + NADP(+) [RHEA:75971] PMID:29779229
  Location: Cytoplasm, cytosol
  Function: NADPH-dependent codeinone reductase involved in biosynthesis of morphinan-type benzylisoquinoline and opiate alkaloids natural products (PubMed:15543134, PubMed:29779229). Reduces codeinone to codeine in the penultimate step in morphine biosynthesis (PubMed:15543134, PubMed:22098111, PubMed:29779229). Can use morphinone, hydrocodone and hydromorphone as substrate during reductive reaction with NADPH as cofactor, and morphine and dihydrocodeine as substrate during oxidative reaction with NADP as cofactor (PubMed:29779229). Converts morphinone to morphine, and neomorphinone to neomorphine (By similarity). Reduces irreversibly neopinone, a spontaneous isomer of codeinone, to neopine; in planta, neopine levels are limited to low levels (PubMed:29779229).
  Evidence for the pathway: experimental (PMID:29779229)
Member: Neopinone isomerase, gene NISO, UniProt P0DYP9, EC 5.3.3.24
  neomorphinone <=> morphinone [RHEA:75131] PMID:30886433
  neopinone <=> codeinone [RHEA:75127] PMID:30886433
  Location: Secreted
  Evidence for the pathway: experimental (PMID:30886433)
Member: Salutaridinol 7-O-acetyltransferase, gene SALAT, UniProt Q94FT4, EC 2.3.1.150
  (7S)-salutaridinol + acetyl-CoA = (7S)-O-acetylsalutaridinol + CoA [RHEA:22856] PMID:11404355, PMID:22098111, PMID:8537369
  Function: Acetyltransferase involved in biosynthesis of morphinan-type benzylisoquinoline and opiate alkaloids natural products (PubMed:22098111). Catalyzes the conversion of the phenanthrene alkaloid salutaridinol to salutaridinol-7-O-acetate, the immediate precursor of thebaine along the morphine biosynthetic pathway (PubMed:22098111). Conversion of 7-O-acetylsalutaridinol into thebaine is spontaneous.
Member: Salutaridine reductase, gene SALR, UniProt Q071N0, EC 1.1.1.248
  (7S)-salutaridinol + NADP(+) = salutaridine + NADPH + H(+) [RHEA:10108] PMID:16968522, PMID:19648114, PMID:22098111
  Regulation: Strong substrate inhibition (PubMed:19648114). Was thought to be due to mutually exclusive productive and non-productive modes of substrate binding in the active site (PubMed:19648114). Alternatively, SALR may undergo significant conformational changes during catalytic turnover (PubMed:21169353).
Member: Bifunctional protein STORR, gene STORR, UniProt P0DKI7, EC 1.14.19.54, 1.5.1.27
  (R)-reticuline + NADP(+) = 1,2-dehydroreticuline + NADPH + H(+) [RHEA:17569] PMID:26113639
  (S)-reticuline + reduced [NADPH--hemoprotein reductase] + O2 = 1,2-dehydroreticuline + oxidized [NADPH--hemoprotein reductase] + 2 H2O + H(+) [RHEA:56308] PMID:26113639
  Cofactors: heme
  Location: Membrane; Single-pass membrane protein
  Function: Bifunctional protein involved in the biosynthesis of morphinan-type benzylisoquinoline alkaloids. Required for the isomerization of (S)- to (R)-reticuline. The cytochrome P450 module is responsible for the conversion of (S)-reticuline to 1,2-dehydroreticuline while the oxidoreductase module converts 1,2-dehydroreticuline to (R)-reticuline.
  Evidence for the pathway: curator inference
Member: Thebaine 6-O-demethylase, gene T6ODM, UniProt D4N500, EC 1.14.11.31, 2.1.1.-
  thebaine + 2-oxoglutarate + O2 = neopinone + formaldehyde + succinate + CO2 [RHEA:27477] PMID:20228795, PMID:22098111, PMID:23928311
  oripavine + 2-oxoglutarate + O2 = neomorphinone + formaldehyde + succinate + CO2 [RHEA:75951] PMID:20228795, PMID:23928311
  (S)-canadine + S-adenosyl-L-methionine = (S)-cis-N-methylcanadine + S-adenosyl-L-homocysteine [RHEA:12805] PMID:23928311
  thebaine + 2-oxoglutarate + O2 = 6-O-demethylthebaine + formaldehyde + succinate + CO2 + H(+) [RHEA:76115] PMID:23928311
  Cofactors: L-ascorbate, Fe cation
  Regulation: Moderate substrate inhibition. Not inhibited in vitro by acylcyclohexanediones.
  Evidence for the pathway: curator inference
Member: Thebaine synthase 1, gene THS1, UniProt A0A2U9GHG9, EC 4.2.99.24
  (7S)-O-acetylsalutaridinol => thebaine + acetate + H(+) [RHEA:56908] PMID:29807982
  Evidence for the pathway: experimental (PMID:29807982)
Member: Thebaine synthase 2, gene THS2, UniProt A0A2U9GGW3, EC 4.2.99.24
  (7S)-O-acetylsalutaridinol => thebaine + acetate + H(+) [RHEA:56908] PMID:29807982
  Regulation: Slightly inhibited by salutaridine and (7S)-salutaridinol.
  Function: Catalyzes the formation of thebaine from (7S)-salutaridinol 7-O-acetate at the expense of labile hydroxylated by-products, which are preferentially produced by spontaneous allylic elimination. No visible activity toward (7S)-salutaridinol (at pH 7).
  Evidence for the pathway: experimental (PMID:29807982)

Pathway: morphine biosynthesis (alkaloid biosynthesis) in Papaver somniferum (Opium poppy).
